Valanimycin Synthesis: biotransformation pathway (enviPath, EAWAG-BBD)

Valanimycin, an antibiotic with antitumor activity, is produced by Streptomyces viridifaciens MG456-hF10. This molecule contains an azoxy group and is being studied to learn more about the synthesis of naturally occurring azoxy compounds ([http://www.ncbi.nlm.nih.gov/pubmed/12688722|Tao et al., 2003]. Valanimycin is synthesized by condensation of L-serine with isobutylhydroxylamine; the latter compound is produced from L-valine via isobutylamine. A key step in the synthesis pathway, the oxidation of isobutylamine to isobutylhydroxylamine, is catalysed by a two-component flavin monooxygenase. The two components are isobutylamine N-hydroxylase and NAD(P)H:FAD oxidoreductase. The second component is required to provide reduced flavin cofactor since isobutylamine N-hydroxylase is unable to reduce FAD or FMN on its own. Purification of isobutylamine N-hydroxylase from Streptomyces viridifaciens has been reported ([http://www.ncbi.nlm.nih.gov/pubmed/9056232|Parry et al., 1997]). The exact mechanism of N-N bond formation is not very clear. However, [http://www.ncbi.nlm.nih.gov/pubmed/12688722|Tao et al. (2003)] have proposed 2 possible mechanisms for the incorporation of L-serine.